Pathway: menaquinone biosynthesis
Organism: Pseudomonas fluorescens (strain Pf0-1)

Class: Quinol/quinone metabolism

Sub-pathway: menaquinol from 1,4-dihydroxy-2-naphthoate
Step 2 of 2: Ubiquinone/menaquinone biosynthesis C-methyltransferase UbiE, gene ubiE (Pfl01_0387), UniProt Q3KJC5, EC 2.1.1.163, 2.1.1.201
  a 2-demethylmenaquinol + S-adenosyl-L-methionine = a menaquinol + S-adenosyl-L-homocysteine + H(+) [RHEA:42640]
  a 2-methoxy-6-(all-trans-polyprenyl)benzene-1,4-diol + S-adenosyl-L-methionine = a 5-methoxy-2-methyl-3-(all-trans-polyprenyl)benzene-1,4-diol + S-adenosyl-L-homocysteine + H(+) [RHEA:28286]
  Evidence for the pathway: by sequence model
